Transcription from mitochondrial promoters

Organism: Homo sapiens
Source: Reactome R-HSA-75944; GO: mitochondrial transcription (GO:0006390)

Thirteen of the ~80 different proteins present in the respiratory chain of human mitochondria are encoded by the mitochondrial genome (mtDNA). The circular mtDNA, which is present in 1000 to 10000 copies in the human cell, also encodes for 2 ribosomal RNAs, and 22 transfer RNAs. The double-stranded mitochondrial genome lacks introns and the longer non-coding region contains the control elements for transcription and replication of mtDNA (Shadel and Clayton, 1997). The two mtDNA strands are referred to as the heavy (H-strand) and the light (L-strand) due to their differing G+T content. In human cells, each strand contains one single promoter for transcriptional initiation, the light-strand promoter (LSP) or the heavy-strand promoter (HSP). Transcription from the mitochondrial promoters produce polycistronic precursor RNA encompassing all the genetic information encoded in each of the specific strands. The primary transcripts are processed to produce the individual tRNA and mRNA molecules (Clayton, 1991; Ojala et al., 1981). There is likely a second initiation site for heavy strand transcription, which produces RNAs spanning the rDNA region. The resulting transcript including the genes for the two mitochondrial rRNAs and ends at the boundary between the 16 S rRNA and the tRNALeu(UUR) genes (Montoya et al., 1982; Montoya et al.,1983; Christianson and Clayton 1986). The existence of such a separate transcription unit may explain why the steady-state levels of rRNAs are much higher than the steady state levels of mRNAs.
PMID: 6883508, 7219536, 6185947, 3018722, 1809353, 9242913

Part of: Gene expression (Transcription)
Sub-pathways:
- Mitochondrial transcription initiation
- Mitochondrial transcription termination

Members (sub-pathways included) (4): MTERF1, POLRMT, TFAM, TFB2M